EC 1.14.11.32: codeine 3-O-demethylase (BRENDA)
Reaction: codeine + 2-oxoglutarate + O2 = morphine + formaldehyde + succinate + CO2
Class: Oxidoreductases > Acting on paired donors, with incorporation or reduction of molecular oxygen > With 2-oxoglutarate as one donor, and incorporation of one atom of oxygen into each donor
Synonyms: codeine O-demethylase, codeine-O-demethylase, CODM
BRENDA pathways: morphine biosynthesis
KEGG pathways: Biosynthesis of secondary metabolites; Isoquinoline alkaloid biosynthesis
MetaCyc pathways: morphine biosynthesis

Protein:
- Papaver somniferum, Papaver orientale [Runguphan 2012, Hashemi 2016, Pandey 2016, Fossati 2015]
- cv. Bea's Choice; Papaver somniferum [Farrow 2013]
- high-morphine varieties (i.e. L, 11 and 40) and a mutant variety (i.e. T) that accumulates high levels of thebaine and oripavine, but lacks morphine and codeine; Papaver somniferum [Hagel 2010]
- CODM (D4N502); Papaver somniferum [Singh 2021]

Natural substrates and products:
- codeine + 2-oxoglutarate + O2 -> morphine + formaldehyde + succinate + CO2; Papaver somniferum, Papaver orientale [Runguphan 2012, Farrow 2013, Hashemi 2016, Pandey 2016, Fossati 2015]
- neopine + 2-oxoglutarate + O2 -> neomorphine + formaldehyde + succinate + CO2; Papaver somniferum [Fossati 2015]
- thebaine + 2-oxoglutarate + O2 -> oripavine + formaldehyde + succinate + CO2; Papaver somniferum, Papaver orientale [Runguphan 2012, Hashemi 2016, Pandey 2016, Fossati 2015]

Substrates and products:
- no activity with (S)-reticuline, papaverine, (S)-corytuberine, pavine, salutaridine, oripavine, noscapine; Papaver somniferum [Hagel 2010]
- (R,S)-tetrahydropalmatine + 2-oxoglutarate + O2 -> ? (a protoberberine, O-demethylation, 16.6% of activity with protopine); Papaver somniferum [Farrow 2013]
- (S)-isocorydine + 2-oxoglutarate + O2 -> ? (a aporphine, O-demethylation, 6.1% of activity with protopine); Papaver somniferum [Farrow 2013]
- (S)-reticuline + 2-oxoglutarate + O2 -> ? (a 1-benzylisoquinoline, O-demethylation, 16.2% of activity with protopine); Papaver somniferum [Farrow 2013]
- (S)-scoulerine + 2-oxoglutarate + O2 -> ? (a 1-benzylisoquinoline, O-demethylation, 70.4% of activity with protopine); Papaver somniferum [Farrow 2013]
- allocryptopine + 2-oxoglutarate + O2 -> ? (a protopine, O-demethylation, 50.1% of activity with protopine); Papaver somniferum [Farrow 2013]
- codeine + 2-oxoglutarate + O2 -> morphine + formaldehyde + succinate + CO2 (a morphinan, O-demethylation, 89.8% of activity with protopine); Papaver somniferum [Farrow 2013]
- codeine + 2-oxoglutarate + O2 -> morphine + formaldehyde + succinate + CO2 (alkyl hydroxylation proceeds through a radical mechanism involving an iron-oxo intermediate, followed by the elimination of formaldehyde); Papaver somniferum [Hagel 2010]
- cryptopine + 2-oxoglutarate + O2 -> ? (a protopine, O-demethylation, 37.7% of activity with protopine); Papaver somniferum [Farrow 2013]
- O-demethylcryptopine + 2-oxoglutarate + O2 -> ? (a protopine, O-demethylation, 40.8% of activity with protopine); Papaver somniferum [Farrow 2013]
- protopine + 2-oxoglutarate + O2 -> ? (best substrate); Papaver somniferum [Farrow 2013]
- scoulerine + 2-oxoglutarate + O2 -> 3-O-demethylscoulerine + formaldehyde + succinate + CO2 (120% of the activity with codeine); Papaver somniferum [Hagel 2010]
- thebaine + 2-oxoglutarate + O2 -> ? (a morphinan, O-demethylation, 80.5% of activity with protopine); Papaver somniferum [Farrow 2013]
- thebaine + 2-oxoglutarate + O2 -> oripavine + formaldehyde + succinate + CO2 (25% of the activity with codeine. Alkyl hydroxylation proceeds through a radical mechanism involving an iron-oxo intermediate, followed by the elimination of formaldehyde); Papaver somniferum [Hagel 2010]

Metals and ions:
- Fe2+ (required); Papaver somniferum [Hagel 2010, Runguphan 2012]

Activators (+):
- ascorbate; Papaver somniferum [Runguphan 2012]

Inhibitors (-):
- codeine; Papaver somniferum [Hagel 2010]
- thebaine; Papaver somniferum [Hagel 2010]

Ki:
- 0.642 mM for codeine (pH 7.4, 30°C); Papaver somniferum [Hagel 2010]

KM:
- steady-state enzyme kinetics of purified recombinant CODM using (S)-scoulerine as substrate; Papaver somniferum [Farrow 2013]
- 0.019 mM for 2-oxoglutarate (pH 7.4, 30°C); Papaver somniferum [Hagel 2010]
- 0.0205 mM for codeine (pH 7.4, 30°C); Papaver somniferum [Hagel 2010]
- 0.0419 mM for thebaine (pH 7.4, 30°C); Papaver somniferum [Hagel 2010]
- 0.0728 mM for codeine (pH 7.4, 30°C, wild-type enzyme); Papaver somniferum [Runguphan 2012]
- 0.216 mM for thebaine (pH 7.4, 30°C, wild-type enzyme); Papaver somniferum [Runguphan 2012]

kcat:
- 0.0099 s-1 for thebaine (pH 7.4, 30°C); Papaver somniferum [Hagel 2010]
- 0.011 s-1 for 2-oxoglutarate (pH 7.4, 30°C); Papaver somniferum [Hagel 2010]
- 0.0161 s-1 for codeine (pH 7.4, 30°C); Papaver somniferum [Hagel 2010]

kcat/KM:
- 0.000015 mM-1 s-1 for thebaine (pH 7.4, 30°C, wild-type enzyme); Papaver somniferum [Runguphan 2012]
- 0.00095 mM-1 s-1 for codeine (pH 7.4, 30°C, wild-type enzyme); Papaver somniferum [Runguphan 2012]
- 235.2 mM-1 s-1 for thebaine (pH 7.4, 30°C); Papaver somniferum [Hagel 2010]
- 578.9 mM-1 s-1 for 2-oxoglutarate (pH 7.4, 30°C); Papaver somniferum [Hagel 2010]
- 785.4 mM-1 s-1 for codeine (pH 7.4, 30°C); Papaver somniferum [Hagel 2010]

Function:
- evolution (the enzyme belongs to the 2-oxoglutarate/Fe(II)-dependent dioxygenase superfamily); Papaver somniferum [Farrow 2013]
- malfunction (virus-induced gene silencing of CODM in opium poppy efficiently blocks metabolism at codeine); Papaver somniferum [Hagel 2010]
- metabolism (codeine O-demethylase catalyzes the last step of morphine biosynthesis in opium poppy); Papaver somniferum [Farrow 2013]
- metabolism (the enzyme is involved in the morphinan pathway via codeine of the biosynthesis of benzylisoquinoline alkaloids in Papaver somniferum, overview); Papaver somniferum [Runguphan 2012]
- metabolism (thebaine binds at the two distinct sites of thebaine 6-O-demethylase T6ODM, Ec 1.14.11.31, and codeine-3-O-demethylase CODM, which determines the precise regioselectivity at C6 and C3 positions of thebaine respectively. Thebaine binds in site II (characteristic due to the presence of Asp313) of T6ODM for C6 selectivity. It binds in site I (characteristic due to the presence of Asp143) of CODM for C3 selectivity. Thebaine forms stable ionic interaction with these aspartate residues via its positively charged tertiary amino group and is further stabilized by the hydrophobic interactions via its B ring. The binding of oxygen to the nonheme iron is followed by the Fe(IV)=O bond flip, yielding an octahedral intermediate. During the decarboxylation reaction process, the C-terminal lid in the enzyme changes from the closed conformation in the 5C coordinate Fe(IV)=O complex to an active open conformation in the 6C coordinate complex); Papaver somniferum [Singh 2021]
- physiological function (codeine O-demethylase catalyzes the last step of morphine biosynthesis in opium poppy, but it also catalyze the O,O-demethylenation of methylenedioxy bridges on protopine alkaloids. No or poor activity with papaverine, (R,S)-tetrahydropapaverine, (R,S)-canadine, (R,S)-stylopine, berberine, and oripavine); Papaver somniferum [Farrow 2013]

Expression:
- up-regulated (endophyte SM3B (Marmoricola sp.) can enhance enzyme expression by 2fold); Papaver somniferum [Pandey 2016]
- up-regulated (enzyme expression is significantly up-regulated with methyl jasmonate and salicylic acid treatments at 48 h); Papaver orientale [Hashemi 2016]

Source tissue:
- hairy root; Papaver orientale [Hashemi 2016]

Variants:
- E338G/I340L/L341V/K342E (site-directed mutagenesis, the mutant exhibits demethylase activity exclusively toward codeine, not also toward thebaine like the wild-type enzyme); Papaver somniferum [Runguphan 2012]
- R334S/R336S (site-directed mutagenesis, the mutant retains O-demethylase activity toward either thebaine or codeine like the wild-type enzyme); Papaver somniferum [Runguphan 2012]
- R334S/R336T (site-directed mutagenesis, the mutant retains O-demethylase activity toward either thebaine or codeine like the wild-type enzyme); Papaver somniferum [Runguphan 2012]
- S149M/L151F/S152T (site-directed mutagenesis, the mutant is expressed at low levels, perhaps due to improper folding); Papaver somniferum [Runguphan 2012]

pH optimum:
- 7.4 (assay at); Papaver somniferum [Hagel 2010, Runguphan 2012, Farrow 2013]

Temperature optimum:
- 30 °C (assay at); Papaver somniferum [Hagel 2010, Runguphan 2012, Farrow 2013]

Cloning:
- expressed in Saccharomyces cerevisiae strain GCY1358; Papaver somniferum [Fossati 2015]
- expression of His-tagged wild-type enzyme and mutants in Escherichia coli strain SG13009; Papaver somniferum [Runguphan 2012]
- His6-tagged protein is produced in Escherichia coli; Papaver somniferum [Hagel 2010]
- phylogenetic tree, CODM real time quantitative PCR expression analysis, recombinant expression; Papaver somniferum [Farrow 2013]

Purification:
- recombinant His-tagged wild-type enzyme and mutants from Escherichia coli strain SG13009 by cobalt affinity chromatography; Papaver somniferum [Runguphan 2012]

Names used:
- codeine O-demethylase; Papaver somniferum [Hagel 2010, Pandey 2016]
- codeine-O-demethylase; Papaver somniferum [Fossati 2015]
- CODM; Papaver somniferum, Papaver orientale [Hagel 2010, Runguphan 2012, Farrow 2013, Hashemi 2016, Pandey 2016, Fossati 2015]

References:
[Hagel 2010] Hagel, J.M.; Facchini, P.J. Dioxygenases catalyze the O-demethylation steps of morphine biosynthesis in opium poppy. (2010), Nat. Chem. Biol., 6, 273-275.
[Runguphan 2012] Runguphan, W.; Glenn, W.S.; OConnor, S.E. Redesign of a dioxygenase in morphine biosynthesis (2012), Chem. Biol., 19, 674-678.
[Farrow 2013] Farrow, S.C.; Facchini, P.J. Dioxygenases catalyze O-demethylation and O,O-demethylenation with widespread roles in benzylisoquinoline alkaloid metabolism in opium poppy (2013), J. Biol. Chem., 288, 28997-29012.
[Hashemi 2016] Hashemi, S.; Naghavi, M. Production and gene expression of morphinan alkaloids in hairy root culture of Papaver orientale L. using abiotic elicitors (2016), Plant Cell, 125, 31-41 .
[Pandey 2016] Pandey, S.S.; Singh, S.; Babu, C.S.; Shanker, K.; Srivastava, N.K.; Kalra, A. Endophytes of opium poppy differentially modulate host plant productivity and genes for the biosynthetic pathway of benzylisoquinoline alkaloids (2016), Planta, 243, 1097-1114 .
[Fossati 2015] Fossati, E.; Narcross, L.; Ekins, A.; Falgueyret, J.P.; Martin, V.J. Synthesis of morphinan alkaloids in Saccharomyces cerevisiae (2015), PLoS ONE, 10, e0124459 .
[Singh 2021] Singh, W.; Hui, C.; Li, C.; Huang, M. Thebaine is selectively demethylated by thebaine 6-O-demethylase and codeine-3-O-demethylase at distinct binding sites A computational study (2021), Inorg. Chem., 60, 10199-10214 .